ISC10 binds, inhibits MAPK SMK1 during meiosis
GO-CAM causal activity model. Organism: Saccharomyces cerevisiae S288C.
Gene products: ISC10, SMK1

Activities:
1. mitogen-activated protein kinase binding, enabled by ISC10 [PMID 32423992]
   happens during: meiotic cell cycle phase [PMID 32423992]
   input: SMK1 [PMID 32423992]

2. protein kinase inhibitor activity, enabled by ISC10 [PMID 32423992]
   happens during: meiotic cell cycle phase [PMID 32423992]
   input: SMK1 [PMID 32423992]